Organism: Homo sapiens
Source: DisGeNet, disease

Members (17):
CCN2, DES, EPO, FGFRL1, FOXC2, FOXF1, FREM1, GATA4, IGF1R, IGF2R, INSR, MYOD1, PIM1, RHOA, STAT3, WNT11, WT1

Category: Congenital hernia of foramen of Bochdalek